SLK (STE20 like kinase)
Homo sapiens, iPTMnet

Substrates (phosphorylation sites) (4):
- DCTN1 (dynactin subunit 1): T145 (UniProt); T146 (UniProt); T147 (UniProt); PMID 23985322
- PXN (paxillin): S250 (UniProt); PMID 23128389
- RHOA (ras homolog family member A): S188 (RLIMS-P); PMID 18420945
- TAOK3 (TAO kinase 3): T181 (HPRD); Y183 (HPRD); PMID 10559204
